Organism: Homo sapiens
Source: CollecTRI2
Regulator class: candidate transcription cofactor
Content: signed links from curated resources and from text mining of abstracts (ExTRI2); counts in brackets are statements of an increase or a decrease

Activated targets (4):
- TSLP (thymic stromal lymphopoietin): ExTRI2; PMID 29663593
- HOXA1 (homeobox A1): ExTRI2; PMID 19131338
- SOX9 (SRY-box transcription factor 9): ExTRI2; PMID 19131338
- CCL5 (C-C motif chemokine ligand 5): ExTRI2; PMID 29663593

Repressed targets (4):
- BRCA2 (BRCA2 DNA repair associated): ExTRI2 (0 up, 8 down); PMID 14651845, 16029503, 21409565, 18787609, 14651841, 20349280, 21327470
- FLG (filaggrin): ExTRI2; PMID 31158401
- FLG2 (filaggrin 2): ExTRI2; PMID 31158401
- MIR31 (microRNA 31): ExTRI2 (0 up, 3 down); PMID 24582497, 25927669

Targets with no sign in the literature, given a positive sign by the database's default rules (1):
- IGHE (immunoglobulin heavy constant epsilon): ExTRI2; PMID 31812328

Regulator: EMSY (EMSY transcriptional repressor, BRCA2 interacting)
